Insect hormone biosynthesis in Homo sapiens
Subsystem of Human-GEM, a genome-scale metabolic model of Homo sapiens. It holds 2 reactions and 1 gene.

- 2-trans,6-trans-farnesal + H2O + NAD+ → 2 H+ + NADH + (2E,6E)-farnesoate in the endoplasmic reticulum. farnesal dehydrogenase (EC 1.2.1.94), encoded by ALDH3A2.
- 2-trans,6-trans-farnesal + H2O + NAD+ → 2 H+ + NADH + (2E,6E)-farnesoate in the cytosol. farnesal dehydrogenase (EC 1.2.1.94), encoded by ALDH3A2.